An enzyme

Reaction:
  acyl-CoA + 2-acyl-sn-glycero-3-phosphocholine = CoA + phosphatidylcholine

Reactions in KEGG:
  Acyl-CoA + 2-Acyl-sn-glycero-3-phosphocholine <=> CoA + Phosphatidylcholine (R01319)

Substrates:
  acyl-CoA; 2-acyl-sn-glycero-3-phosphocholine

Products:
  CoA; phosphatidylcholine

Pathways:
  Glycerophospholipid metabolism (map00564)

This enzyme is 2-acylglycerophosphocholine O-acyltransferase.
EC 2.3.1.62
Class: Transferases > Acyltransferases > Transferring groups other than aminoacyl groups
Systematic name: acyl-CoA:2-acyl-sn-glycero-3-phosphocholine O-acyltransferase
Also called: 2-acylglycerol-3-phosphorylcholine acyltransferase; 2-acylglycerophosphocholine acyltransferase

History:
  EC 2.3.1.62 created 1978

References:
  LANDS WE and HART P. METABOLISM OF GLYCEROLIPIDS. VI. SPECIFICITIES OF ACYL COENZYME A: PHOSPHOLIPID ACYLTRANSFERASES. J Biol Chem 240:1905-11 (1965) PMID:14299609
  Van Den Bosch H et al. The acylation of isomeric monoacyl phosphatidylcholines. Biochim Biophys Acta 152:694-703 (1968) PMID:5660084
